Organism: Psychrobacter sp. (strain PRwf-1)

Member: Thymidylate synthase, gene thyA (PsycPRwf_2331), UniProt A5WHY0, EC 2.1.1.45
  dUMP + (6R)-5,10-methylene-5,6,7,8-tetrahydrofolate = 7,8-dihydrofolate + dTMP [RHEA:12104]
  Location: Cytoplasm
  Function: Catalyzes the reductive methylation of 2'-deoxyuridine-5'-monophosphate (dUMP) to 2'-deoxythymidine-5'-monophosphate (dTMP) while utilizing 5,10-methylenetetrahydrofolate (mTHF) as the methyl donor and reductant in the reaction, yielding dihydrofolate (DHF) as a by-product. This enzymatic reaction provides an intracellular de novo source of dTMP, an essential precursor for DNA biosynthesis.
  Evidence for the pathway: by sequence model

Pathway: dTTP biosynthesis (pyrimidine metabolism) in Psychrobacter sp. (strain PRwf-1).
